Relations of Homo sapiens NOXO1 in PhosphoSitePlus, through Pathway Commons

NOXO1 has its phosphorylation controlled by PRKCA [PMID 23322165, 23957209, 26781991].